RANBP3
Type: protein
Organism: Homo sapiens
Identifier: Q9H6Z4
Protein name: Ran-binding protein 3

Targets:
1. RANBP3 down-regulates the activity of SMAD2 by relocalization. PMID 19289081, PMID 20704570
2. RANBP3 down-regulates the activity of SMAD3 by relocalization. PMID 19289081, PMID 20704570
3. RANBP3 down-regulates SMAD3 by relocalization. PMID 19289081